# Interferon gamma (IFNG, UniProt P01579)

Organism: Homo sapiens

## Function
Produced by lymphocytes activated by specific antigens or mitogens. IFN-gamma, in addition to having antiviral activity, has important immunoregulatory functions. It is a potent activator of macrophages, it has antiproliferative effects on transformed cells and it can potentiate the antiviral and antitumor effects of the type I interferons

## Reactions it takes part in
[TOB complex-SMAD4:SMAD3-Phosphate complex] => Interleukin-2 (IL2) + Interleukin-4 + Interferon gamma

## Regulation
Interferon gamma activates (+) Indoleamine 2,3-dioxygenase 1